Pdxp (MGI:MGI:1919282)
GO-CAM causal activity model. Organism: Mus musculus.

Annotated activities:
- Pdxp has heat shock protein binding [PMID 19000834]
- Pdxp acts causally upstream of or within actin rod assembly [PMID 19000834]
- Pdxp acts causally upstream of or within cellular response to ATP [PMID 19000834]
- Pdxp has phosphoprotein phosphatase activity [PMID 19000834]
Other statements:
- Pdxp (located in cell-cell junction) [PMID 23793062]